iECS88_1305: Methionine Metabolism
Organism: Escherichia coli S88
14 reactions and 13 genes.

1. S-adenosylhomocysteine nucleosidase, EC 3.2.2.9
   S-Adenosyl-L-homocysteine + H2O -> Adenine + S-Ribosyl-L-homocysteine  (cytosol)
   Genes: pfs [ECS88_0170]
   Rhea 17806, 17808; KEGG R00194; MetaNetX MNXR95625

2. S-ribosylhomocysteine cleavage enzyme, EC 4.4.1.21
   S-Ribosyl-L-homocysteine -> 4,5-dihydroxy-2,3-pentanedione + L-Homocysteine  (cytosol)
   Genes: luxS [ECS88_2954]
   Rhea 17754, 17753; KEGG R01291; MetaNetX MNXR104026

3. 4,5-dihydroxy-2,3-pentanedione cyclization (spontaneous)
   4,5-dihydroxy-2,3-pentanedione -> (2R,4S)-2-methyl-2,4-dihydroxydihydrofuran-3-one  (cytosol)
   Genes: none (spontaneous)
   Rhea 35157, 35158; MetaNetX MNXR97442

4. (2R,4S)-2-methyl-2,3,3,4-tetrahydroxytetrahydrofuran synthesis (spontaneous)
   H2O + (2R,4S)-2-methyl-2,4-dihydroxydihydrofuran-3-one -> (2R,4S)-2-methyl-2,3,3,4-tetrahydroxytetrahydrofuran  (cytosol)
   Genes: none (spontaneous)
   Rhea 35161, 35162; MetaNetX MNXR101756

5. 4,5-dihydroxy-2,3-pentanedione cyclization (spontaneous)
   4,5-dihydroxy-2,3-pentanedione -> H2O + 4-hydroxy-5-methyl-3(2H)-furanone  (cytosol)
   Genes: none (spontaneous)
   MetaNetX MNXR97441

6. Methionine synthase, EC 2.1.1.13
   5-Methyltetrahydrofolate + L-Homocysteine -> H+ + L-Methionine + 5,6,7,8-Tetrahydrofolate  (cytosol)
   Genes: metH [ECS88_4483] or metE [ECS88_4257]
   Rhea 11173, 11175; KEGG R00946; MetaNetX MNXR101481

7. Methionine adenosyltransferase, EC 2.5.1.6
   ATP + H2O + L-Methionine -> S-Adenosyl-L-methionine + Phosphate + Diphosphate  (cytosol)
   Genes: metK [ECS88_3224]
   Rhea 21082, 21081; KEGG R00177; MetaNetX MNXR101407

8. Methionine oxidation (spontaneous)
   Hydrogen peroxide + L-Methionine -> H2O + L-Methionine Sulfoxide  (cytosol)
   Genes: none (spontaneous)
   MetaNetX MNXR101479

9. L-methionine-S-oxide reductase, EC 1.8.4.14, 1.8.4.13
   L-Methionine Sulfoxide + Reduced thioredoxin -> H2O + L-Methionine + Oxidized thioredoxin  (cytosol)
   Genes: (msrA [ECS88_4812] and trxC [ECS88_2757]) or (msrA [ECS88_4812] and trxA [ECS88_4203])
   KEGG R02025; MetaNetX MNXR101484

10. Methionine oxidation 2 (spontaneous)
   Hydrogen peroxide + L-Methionine -> H2O + L-methionine-R-sulfoxide  (cytosol)
   Genes: none (spontaneous)
   MetaNetX MNXR138590

11. L-methionine-R-sulfoxide reductase, EC 1.8.4.14
   L-methionine-R-sulfoxide + Reduced thioredoxin -> H2O + L-Methionine + Oxidized thioredoxin  (cytosol)
   Genes: (msrB [ECS88_1831] and trxC [ECS88_2757]) or (msrB [ECS88_1831] and trxA [ECS88_4203])
   KEGG R07608; MetaNetX MNXR138594

12. Homoserine O-succinyltransferase, EC 2.3.1.46
   L-Homoserine + Succinyl-CoA -> CoA + O-Succinyl-L-homoserine  (cytosol)
   Genes: metA [ECS88_4478]
   Rhea 22010, 22011; KEGG R01777; MetaNetX MNXR100741

13. O-succinylhomoserine lyase (L-cysteine), EC 2.5.1.48
   L-Cysteine + O-Succinyl-L-homoserine -> L-Cystathionine + H+ + Succinate  (cytosol)
   Genes: metB [ECS88_4390]
   Rhea 20398, 20399; KEGG R03260; MetaNetX MNXR104380

14. Cystathionine b-lyase, EC 4.4.1.8
   L-Cystathionine + H2O -> L-Homocysteine + Ammonium + Pyruvate  (cytosol)
   Genes: malY [ECS88_1669] or metC [ECS88_3388]
   Rhea 13967, 13965; KEGG R01286; MetaNetX MNXR96469

Genes: pfs, malY, metC, metA, msrA, trxC, trxA, msrB, metH, metE, metK, metB, luxS